Gli2: innate immunity interactions
Curated in InnateDB. Organism: Mus musculus.

FBXW11 interacts with Gli2 (physical association). anti tag coimmunoprecipitation, kidney cell line, PMID 16651270; affinity chromatography technology, PMID 16651270